MNXR144405: N-acetylglucosaminyldiphosphoundecaprenol N-acetyl-beta-D-mannosaminyltransferase

Reaction: UDP-N-acetyl-alpha-D-mannosamine + N-Acetyl-D-glucosaminyldiphospho-(6Z,10Z)-2,6,10-trimethyl-2,6,10-tridecatriene = UDP + N-Acetyl-beta-D-mannosaminyl-1,4-N-acetyl-D-glucosaminyldiphospho-(6Z,10Z)-2,6,10-trimethyl-2,6,10-tridecatriene
Not balanced or not checked.
EC numbers: 2.4.1.187 (N-acetylglucosaminyldiphosphoundecaprenol N-acetyl-beta-D-mannosaminyltransferase)

The same reaction in each source database:
- SABIO-RK 13522: UDP-N-acetyl-D-mannosamine + N-Acetyl-D-glucosaminyldiphospho-(6Z,10Z)-2,6,10-trimethyl-2,6,10-tridecatriene = UDP + N-Acetyl-beta-D-mannosaminyl-1,4-N-acetyl-D-glucosaminyldiphospho-(6Z,10Z)-2,6,10-trimethyl-2,6,10-tridecatriene
